MNXR126661: Ceramide-1 hydroxylase (26C)

Reaction: H(+) + N-hexacosanoylsphinganine + O2 + NADPH = NADP(+) + N-hexacosanoyl-(4R)-hydroxysphinganine + H2O
Mass and charge balanced.
Compounds:
- H(+) (MNXM1; mnx:PROTON), H, charge 1, SMILES [H+]
- N-hexacosanoylsphinganine (MNXM63798; chebi:52962), C44H89NO3, charge 0, SMILES CCCCCCCCCCCCCCCCCCCCCCCCCC(=O)N[C@@H](CO)[C@H](O)CCCCCCCCCCCCCCC
- O2 (MNXM735438; chebi:15379), O2, charge 0, SMILES O=O
- NADPH (MNXM738702; chebi:57783), C21H26N7O17P3, charge -4, SMILES NC(=O)C1=CN([C@@H]2O[C@H](COP(=O)([O-])OP(=O)([O-])OC[C@H]3O[C@@H](N4C=NC5=C4N=CN=C5N)[C@H](OP(=O)([O-])[O-])[C@@H]3O)[C@@H](O)[C@H]2O)C=CC1
- NADP(+) (MNXM5; chebi:58349), C21H25N7O17P3, charge -3, SMILES NC(=O)C1=CC=C[N+]([C@@H]2O[C@H](COP(=O)([O-])OP(=O)([O-])OC[C@H]3O[C@@H](N4C=NC5=C4N=CN=C5N)[C@H](OP(=O)([O-])[O-])[C@@H]3O)[C@@H](O)[C@H]2O)=C1
- N-hexacosanoyl-(4R)-hydroxysphinganine (MNXM63797; chebi:52980), C44H89NO4, charge 0, SMILES CCCCCCCCCCCCCCCCCCCCCCCCCC(=O)N[C@@H](CO)[C@H](O)[C@H](O)CCCCCCCCCCCCCC
- H2O (WATER; mnx:WATER), H2O, charge 0, SMILES [H]O[H]

The same reaction in each source database:
- ModelSEED rxn09608 (Ceramide-1 hydroxylase (26C); CERH126): NADPH + O2 + H+ + Ceramide-1 Sphinganine:n-C26:0) = H2O + NADP + Ceramide-2 Phytosphingosine:n-C26:0)
